Kinetic measurements of one enzymatic reaction
Lactobacillus reuteri: cob(I)yrinic acid a,c-diamide adenosyltransferase (EC 2.5.1.17), cobA (Q50EJ2). Source: Structural and functional analyses of the human-type corrinoid adenosyltransferase (PduO) from Lactobacillus reuteri (PMID 17988155).
  forward direction; recombinant; pH 8, 37 °C; concentration(UTP) 1e-06 to 0.001 M, Km(UTP) 0.04 ± 0.002 M, concentration(Cob(I)alamin) 1e-07 to 1e-05 M, kcat/Km(UTP) 0.048 ± 0.003 M^-1 s^-1, kcat 0.00195 ± 2e-05 s^-1

Reaction: UTP + Cob(I)alamin <-> Triphosphate + Uridinylcobalamin (SABIO-RK)